Automatic matches of the figure's words to Homo sapiens gene names (unchecked): APOA4, APOC2, APOC3, SORT1, MTTP, VLDLR, APOE, MYLIP, LDLR, ABCG1, APOC1, SCARB1, APOA1, APOB, PCSK9, LIPC, HNF1A, LCAT, LPL, ABCA1, APOA2

Caption: An example of where Pascal pathway enrichment and HotNet2 home in on the same pathway causal of Hyperlipidaemia. The Hotnet2 module (black interactions) was detected using HCGHs (red) from a Hyperlipidaemia GWAS and the OmniPath network. This module is enriched for 3 successful drug targets (bold node border), one of which, PCSK9, was not categorised as a HCGH in the input. The Pascal enriched pathway (red interactions) is the lipoprotein metabolism pathway from Metabase. Genes that have a significant Pascal gene score are highlighted in yellow: it can also be seen that an additional novel drug target was recovered (MTTP) using this method that did not have any type of genetic evidence associated with it.
Paper: Network and pathway expansion of genetic disease associations identifies successful drug targets. Aidan MacNamara, et al. Sci Rep. 2020;10:20970. PMC7708424, Figure 5
Pathway figure: An example of where Pascal pathway enrichment and HotNet2 home in on the same pathway causal of Hyperlipidaemia
